# Pelargonidin 3-O-rutinoside 5-O-beta-D-glucoside
KEGG compound C12645
Also called: Pelargonidin 3-rutinoside-5-glucopyranoside

## Properties
* Formula: C33H41O19
* Exact mass: 741.2242
* Mol weight: 741.67

## Reactions
* Pelargonidin 3-O-rutinoside + UDP-glucose <=> Pelargonidin 3-O-rutinoside 5-O-beta-D-glucoside + UDP (R06803, EC 2.4.1.116)

## Pathways
* Anthocyanin biosynthesis (map00942)

## Classification
* Lipids > PK  Polyketides > PK12 Flavonoids > PK1201 Anthocyanidins
* Phytochemical compounds > Flavonoids > Flavonoids > Anthocyanidins and anthocyanins
* Glycosides > O-glycosides > Anthocyanin glycosides > Glycosylated pelargonidin
* Dietary phytochemicals [br08012.html] > Flavonoids

## Cross-references
* CAS: 202338-79-2
* PubChem: 583035
* ChEBI: 31969
* LIPIDMAPS: LMPK12010027
* NIKKAJI: J1.120.914I
